ACBD4 (Homo sapiens): relations recorded in Comparative Toxicogenomics Database
Gene-to-gene relations here were derived automatically, often by joining two papers through a shared chemical. They need not mean that one gene acts on the other.

ACBD4 has its expression controlled by PPARA [PMID 19710929]; TGFB1 [PMID 30165855].
ACBD4 is affected by 17beta-estradiol [PMID 30165855]; 3,3',5-triiodo-L-thyronine [PMID 23397585]; FR900359 [PMID 37730182]; N-Nitrosopyrrolidine [PMID 32234424]; acrylamide [PMID 32763439]; aflatoxin B1 [PMID 20106945]; benzo[a]pyrene [PMID 27901495, 32234424]; calcitriol [PMID 21592394]; cisplatin [PMID 27392435]; cyclosporin A [PMID 20106945, 27989131]; lead(0) [PMID 28903495]; paracetamol [PMID 26690555, 33387578]; pirinixic acid [PMID 19710929]; silicon dioxide [PMID 25895662]; sulforaphane [PMID 31838189]; testosterone [PMID 21592394, 33359661]; toluene [PMID 26717081]; urethane [PMID 28818685]; zoledronic acid [PMID 20977926].